Reaction: NADH + H(+) + taurine = hypotaurine + NAD(+) + H2O
Mass and charge balanced.
Compounds:
- NADH (MNXM10; chebi:57945), C21H27N7O14P2, charge -2, SMILES NC(=O)C1=CN([C@@H]2O[C@H](COP(=O)([O-])OP(=O)([O-])OC[C@H]3O[C@@H](N4C=NC5=C4N=CN=C5N)[C@H](O)[C@@H]3O)[C@@H](O)[C@H]2O)C=CC1
- H(+) (MNXM1; mnx:PROTON), H, charge 1, SMILES [H+]
- taurine (MNXM282; chebi:507393), C2H7NO3S, charge 0, SMILES [NH3+]CCS(=O)(=O)[O-]
- hypotaurine (MNXM726; chebi:57853), C2H7NO2S, charge 0, SMILES [NH3+]CCS(=O)[O-]
- NAD(+) (MNXM8; chebi:57540), C21H26N7O14P2, charge -1, SMILES NC(=O)C1=CC=C[N+]([C@@H]2O[C@H](COP(=O)([O-])OP(=O)([O-])OC[C@H]3O[C@@H](N4C=NC5=C4N=CN=C5N)[C@H](O)[C@@H]3O)[C@@H](O)[C@H]2O)=C1
- H2O (WATER; mnx:WATER), H2O, charge 0, SMILES [H]O[H]

The same reaction in each source database:
- BiGG: H+ + Nicotinamide adenine dinucleotide - reduced + Taurine C2H7NO3S = H2O H2O + Nicotinamide adenine dinucleotide + Hypotaurine; 2-Aminoethanesulfinic acid
- ModelSEED: H2O + NAD + Hypotaurine = NADH + H+ + Taurine
- VMH: Water + Nicotinamide adenine dinucleotide + Hypotaurine => h + Nicotinamide adenine dinucleotide - reduced + Taurine

Names: Hypotaurine:NAD+ oxidoreductase Taurine and hypotaurine metabolism; hypotaurine:NAD+ oxidoreductase; R01681; hypotaurine dehydrogenase
EC numbers: 1.8.1.3 (Deleted entry)
Source identifiers: BiGG r0381, ModelSEED rxn01230, VMH r0381
MetaNetX MNXR195611
